Possible Homo sapiens genes, matched automatically to the figure's text: IRF6, RIPK4, KLF4

Caption: Model of TPA-induced activation of a PKCδ/RIPK4/IRF6 signaling pathway inducing lytic EBV reactivation and epithelial cell differentiation in EBV-infected NOKs
Paper: IRF6 controls Epstein-Barr virus (EBV) lytic reactivation and differentiation in EBV-infected epithelial cells. Stuart A. Fogarty, et al. PLoS Pathog. 2025 Jun;21(6). PMC12200665, F9
Pathway figure: TPA-induced activation of a PKCD/RIPK4/IRF6 signaling pathway inducing lytic EBV reactivation and epithelial cell differentiation in EBV-infected NOKs
